Organism: Homo sapiens

Regulation collected from pathway and interaction resources:
AR (Androgen receptor) regulates transcription of [this gene product] [HTRIdb; PMID 20610535]

Intercellular roles and location: ecm, intracellular, ligand, secreted, transmembrane, transmembrane predicted

Target: APOO
Identifier: Q9BUR5
Protein name: MICOS complex subunit MIC26